Aphidicolan-16beta-ol <=> Aphidicolin
KEGG reaction R06316

Equation:
Aphidicolan-16beta-ol <=> Aphidicolin

Compounds:
Aphidicolin (C06088, C20H34O4)
Aphidicolan-16beta-ol (C11890, C20H34O)

Substrate-product pairs:
Aphidicolin / Aphidicolan-16beta-ol (RC01988)

Pathways:
Diterpenoid biosynthesis (map00904)
Biosynthesis of secondary metabolites (map01110)

Comment:
unclear reaction
